Arhgap29 mouse PMID:40429791
Organism: Mus musculus
Type: Gene Ontology causal activity model
Gene products: Arhgap29

Steps, upstream to downstream:
1. activity of Arhgap29 [mutant phenotype: PMID 40429791]
   is causally upstream of or within skeletal system development [mutant phenotype: PMID 40429791]

2. activity of Arhgap29 [mutant phenotype: PMID 40429791]
   is causally upstream of or within cranial skeletal system development [mutant phenotype: PMID 40429791]

3. activity of Arhgap29 [mutant phenotype: PMID 40429791]
   is causally upstream of or within bone development [mutant phenotype: PMID 40429791]

4. activity of Arhgap29 [mutant phenotype: PMID 40429791]
   is causally upstream of or within step 5 (osteoblast differentiation) [mutant phenotype: PMID 40429791]

5. osteoblast differentiation
   occurs in: mandible [PMID 40429791]

6. activity of Arhgap29 [mutant phenotype: PMID 40429791]
   is causally upstream of or within step 7 (osteoclast differentiation) [mutant phenotype: PMID 40429791]

7. osteoclast differentiation
   occurs in: mandible [PMID 40429791]

8. activity of Arhgap29 [mutant phenotype: PMID 40429791]
   is causally upstream of or within embryonic digit morphogenesis [mutant phenotype: PMID 40429791]

9. activity of Arhgap29 [mutant phenotype: PMID 40429791]
   is causally upstream of or within calcium-mediated signaling [mutant phenotype: PMID 40429791]

10. activity of Arhgap29 [mutant phenotype: PMID 40429791]
   is causally upstream of or within bone resorption [mutant phenotype: PMID 40429791]

11. activity of Arhgap29 [mutant phenotype: PMID 40429791]
   is causally upstream of or within endochondral ossification [mutant phenotype: PMID 40429791]

12. activity of Arhgap29 [mutant phenotype: PMID 40429791]
   is causally upstream of or within MAPK cascade [mutant phenotype: PMID 40429791]

13. activity of Arhgap29 [mutant phenotype: PMID 40429791]
   is causally upstream of or within step 14 (ossification) [mutant phenotype: PMID 40429791]

14. ossification
   occurs in: calvarial osteoblast [PMID 40429791]